Equation: CMP-N-acetyl-beta-neuraminate + acetyl-CoA = CMP-N-acetyl-9-O-acetyl-beta-neuraminate + CoA
Left side:
- CMP-N-acetyl-beta-neuraminate [CMP-N-acetyl-β-neuraminate(2−)]: CHEBI:57812; formula C20H29N4O16P, charge -2; SMILES CC(=O)N[C@H]1[C@H]([C@H](O)[C@H](O)CO)O[C@](OP(=O)([O-])OC[C@H]2O[C@@H](n3ccc(N)nc3=O)[C@H](O)[C@@H]2O)(C(=O)[O-])C[C@@H]1O
- acetyl-CoA [acetyl-CoA(4−)]: CHEBI:57288; formula C23H34N7O17P3S, charge -4; SMILES CC(=O)SCCNC(=O)CCNC(=O)[C@H](O)C(C)(C)COP(=O)([O-])OP(=O)([O-])OC[C@H]1O[C@@H](n2cnc3c(N)ncnc32)[C@H](O)[C@@H]1OP(=O)([O-])[O-]
Right side:
- CMP-N-acetyl-9-O-acetyl-beta-neuraminate [CMP-N-β-acetyl-9-O-acetylneuraminate(2−)]: CHEBI:229947; formula C22H31N4O17P, charge -2; SMILES CC(=O)N[C@H]1[C@H]([C@H](O)[C@H](O)COC(C)=O)O[C@](OP(=O)([O-])OC[C@H]2O[C@@H](n3ccc(N)nc3=O)[C@H](O)[C@@H]2O)(C(=O)[O-])C[C@@H]1O
- CoA [coenzyme A(4−)]: CHEBI:57287; formula C21H32N7O16P3S, charge -4; SMILES CC(C)(COP(=O)([O-])OP(=O)([O-])OC[C@H]1O[C@@H](n2cnc3c(N)ncnc32)[C@H](O)[C@@H]1OP(=O)([O-])[O-])[C@@H](O)C(=O)NCCC(=O)NCCS
Reaction SMILES (left to right): [H][C@@]1([C@H](O)[C@H](O)CO)O[C@](OP(=O)([O-])OC[C@H]2O[C@@H](N3C=CC(N)=NC3=O)[C@H](O)[C@@H]2O)(C(=O)[O-])C[C@H](O)[C@H]1NC(C)=O.CC(=O)SCCNC(=O)CCNC(=O)[C@H](O)C(C)(C)COP(=O)([O-])OP(=O)([O-])OC[C@H]1O[C@@H](N2C=NC3=C2N=CN=C3N)[C@H](O)[C@@H]1OP(=O)([O-])[O-]>>[H][C@@]1([C@H](O)[C@H](O)COC(C)=O)O[C@](OP(=O)([O-])OC[C@H]2O[C@@H](N3C=CC(N)=NC3=O)[C@H](O)[C@@H]2O)(C(=O)[O-])C[C@H](O)[C@H]1NC(C)=O.CC(C)(COP(=O)([O-])OP(=O)([O-])OC[C@H]1O[C@@H](N2C=NC3=C2N=CN=C3N)[C@H](O)[C@@H]1OP(=O)([O-])[O-])[C@@H](O)C(=O)NCCC(=O)NCCS
Status: approved, chemically balanced.

Enzymes curated in Swiss-Prot (3 proteins, 3 organisms):
- Danio rerio (Zebrafish) (Brachydanio rerio): casd1 (Q1LW89; physiological direction left-to-right; by similarity)
- Homo sapiens (Human): CASD1 (Q96PB1; physiological direction left-to-right; curator inference; PMID:26169044)
- Mus musculus (Mouse): Casd1 (Q7TN73; physiological direction left-to-right; by similarity)

Literature: PMID:26169044

Enzyme classification: EC 2.3.1.45, N-acetylneuraminate 9-O-acetyltransferase
Gene Ontology function: GO:0047186 N-acetylneuraminate 9-O-acetyltransferase activity
Cross-references: KEGG R13416
Rhea entry RHEA:81827.
